SynGO synapse annotation of Ap2m1
GO-CAM causal activity model. Organism: Mus musculus.
Rationale: The Table.S12 (tab 'other fractions') shows AP-2 complex subunit mu; AP2M1 in multiple fractions. The maximum amount was found in the SJ fractions which is a 'synaptic junction' fraction. Term 'synapse' was selected accordingly.. Experimental description: "juvenile mouse hippocampus"
Gene products: Ap2m1

Annotated activities:
1. activity of Ap2m1 [PMID 25211037]
   occurs in: synapse (part of hippocampal formation) [PMID 25211037]